Reaction: UDP (MNXM1102128) + 3,3'-diiodo-L-thyronine-beta-D-glucuronoside (MNXM166076) + H(+) (MNXM1) = UDP-alpha-D-glucuronate (MNXM1104890) + 3,3'-diiodo-L-thyronine (MNXM732211)
Mass and charge balanced.

The same reaction in each source database:
- BiGG: H+ + UDP C9H11N2O12P2 + 3,3'-diiodo-L-thyronine-beta-D-glucuronoside = UDP-D-glucuronate + 3,3'-diiodo-L-thyronine
- VMH: UDP-D-glucuronate + 3,3-diiodo-L-thyronine => h + UDP + 3,3-diiodo-L-thyronine-beta-D-glucuronoside

Names: RE0923

Source identifiers: BiGG RE0923R, VMH RE0923C, VMH RE0923R
MetaNetX MNXR103485
